MNXR102355: Phosphatidate phosphatase (18:0/18:1(9Z))

Reaction: 1,2-Diacyl-sn-glycerol (1-octadecanoyl,2-(9Z)-octadecenoyl, 18:0/18:1(9Z)) (MNXM145575) + phosphate (MNXM9) = 1-octadecanoyl,2-(9Z)-octadecenoyl-sn-glycerol 3-phosphate (MNXM145678) + H2O (WATER)
Not balanced or not checked.
Compounds:
- 1,2-Diacyl-sn-glycerol (1-octadecanoyl,2-(9Z)-octadecenoyl, 18:0/18:1(9Z)) (MNXM145575; biggM:12dgr1801819Z)
- phosphate (MNXM9; chebi:43474), HO4P, charge -2, SMILES [H]OP(=O)([O-])[O-]
- 1-octadecanoyl,2-(9Z)-octadecenoyl-sn-glycerol 3-phosphate (MNXM145678; biggM:pa1801819Z)
- H2O (WATER; mnx:WATER), H2O, charge 0, SMILES [H]O[H]

The same reaction in each source database:
- BiGG PAPA1801819Z (Phosphatidate phosphatase (18:0/18:1(9Z))): Phosphate + 1,2-Diacyl-sn-glycerol (1-octadecanoyl,2-(9Z)-octadecenoyl, 18:0/18:1(9Z)) = H2O H2O + 1-octadecanoyl,2-(9Z)-octadecenoyl-sn-glycerol 3-phosphate
- BiGG PAPA1801819Zh (Phosphatidate phosphatase (18:0/18:1(9Z)), chloroplast): 1,2-Diacyl-sn-glycerol (1-octadecanoyl,2-(9Z)-octadecenoyl, 18:0/18:1(9Z)) + Phosphate = H2O H2O + 1-octadecanoyl,2-(9Z)-octadecenoyl-sn-glycerol 3-phosphate
- ModelSEED rxn34999 (phosphatidate phosphatase (18:0/18:1(9Z)); R_PAPA1801819Z): H2O + 1-octadecanoyl,2-(9Z)-octadecenoyl-sn-glycerol 3-phosphate = Phosphate + 1,2-Diacyl-sn-glycerol (1-octadecanoyl,2-(9Z)-octadecenoyl, 18:0/18:1(9Z))
- ModelSEED rxn35000 (phosphatidate phosphatase (18:0/18:1(9Z)), chloroplast; R_PAPA1801819Zh; phosphatidate phosphatase (18:0/18:1(9Z))): H2O + 1-octadecanoyl,2-(9Z)-octadecenoyl-sn-glycerol 3-phosphate = Phosphate + 1,2-Diacyl-sn-glycerol (1-octadecanoyl,2-(9Z)-octadecenoyl, 18:0/18:1(9Z))
